MEKK3–MEK5–ERK5–KLF2/4 signalling pathway
Signalling through cerebral cavernous malformation protein networks. Valerie L. Su, et al. Open Biol. 2020 Nov;10(11):200263. PMC7729028, Figure 4

The MEKK3–MEK5–ERK5–KLF2/4 signalling pathway. Loss of KRIT1 or CCM2, activation of cdc42 or TLR4, or other stimuli can result in hyperactivation of the MEKK3–MEK5–ERK5 kinase cascade, leading to upregulation of KLF2 and KLF4 transcription factors and changes in expression of their transcriptional targets such as ADAMTS4, thrombomodulin (TM), thrombospondin 1 (TSP1), bone morphogenic protein 6 (BMP6) and potentially SLC39.

Automatic matches of the figure's words to Homo sapiens gene names (unchecked): KRIT1, TLR4, IL1B, CDC42, KLF2, KLF4, ADAMTS4
